Laminin-511 complex
Organism: Homo sapiens
Complex Portal accession: CPX-1779
Also called: LM-511; Laminin-10 complex
Assembly: Heterotrimer.

Major component of basment membranes which binds to cells via a high affinity, cell-surface receptor. Role in the attachment, migration and organization of cells into tissues during embryonic development by interacting with other extracellular matrix components. The matrix assembly and cell adhesion activity of laminin-10 is induced by the beta-3 chain short arm of laminin-5 (CPX-1774).

Properties: Complex glycoprotein, consisting of three different polypeptide chains (alpha, beta, gamma), which are bound to each other by disulfide bonds into a cross-shaped molecule comprising one long and three short arms with globules at each end.

Gene Ontology: extracellular matrix structural constituent (GO:0005201); laminin-10 complex (GO:0043259); regulation of cell migration (GO:0030334); regulation of embryonic development (GO:0045995); regulation of cell adhesion (GO:0030155)

Components:
- LAMA5 (Laminin subunit alpha-5, UniProt O15230), 1 copy
- LAMB1 (Laminin subunit beta-1, UniProt P07942), 1 copy
- LAMC1 (Laminin subunit gamma-1, UniProt P11047), 1 copy

Reactome: R-HSA-2328098, R-HSA-3791167
hu.MAP: huMAP3_01175.1
Evidence: physical interaction evidence used in manual assertion (ECO:0000353); wwpdb:5XAU
References: PMID 17453709, PMID 28879238